vorozole
Homo sapiens, Comparative Toxicogenomics Database, MeSH C060523

Vorozole analog binds to protein:
- CYP19A1 (PMID 9720668)

Vorozole results in increased activity of protein:
- CYP1A1 (PMID 16714371)
